Multiple Roles of Glucose-6-Phosphate Dehydrogenase in Tumorigenesis and Cancer Chemoresistance
The Multiple Roles of Glucose-6-Phosphate Dehydrogenase in Tumorigenesis and Cancer Chemoresistance. Jiaqi Song, et al. Life (Basel). 2022 Feb;12(2):271. PMC8875868, F5

Interactions between G6PD and other proteins. Elliptical shape represents a protein. Circle shape represents post-translational modification. (a) Proteins such as PTEN, BAG3 or p53 bind to G6PD and inhibit G6PD active dimer formation, leading to the inhibition of cell proliferation and downregulation of DNA synthesis. (b) G6PD is activated through binding with Hsp27 and separating with p53, resulting in an enhanced cell proliferation rate and DNA synthesis. Hsp27 can be phosphorylated by ATM. p53 is ubiquitinated and degraded by the PAK4 pathway.

Automatic matches of the figure's words to Homo sapiens gene names (unchecked): PTEN, BAG3, G6PD, PAK4, ATM
Automatic matches of the figure's words to Mus musculus gene names (unchecked): Pten, Bag3, Pak4, Atm
